Organism: Enterobacter sp. (strain 638)

Sub-pathway: 2-dehydro-3-deoxy-D-gluconate from pectin
Step 4 of 5: 4-deoxy-L-threo-5-hexosulose-uronate ketol-isomerase, gene kduI (Ent638_3296), UniProt A4WE30, EC 5.3.1.17
  5-dehydro-4-deoxy-D-glucuronate = 3-deoxy-D-glycero-2,5-hexodiulosonate [RHEA:23896]
  Cofactors: Zn(2+)
  Function: Catalyzes the isomerization of 5-dehydro-4-deoxy-D-glucuronate to 3-deoxy-D-glycero-2,5-hexodiulosonate.
  Evidence for the pathway: by sequence model

Pathway: pectin degradation (glycan metabolism) in Enterobacter sp. (strain 638).
